MNXR206652: reaction in the MetaNetX namespace

Reaction: CO2 (MNXM13) + 3 24,25-dihydrolanosterol (MNXM4307) = 4 one carbon unit (MNXM1563628) + 3 4,4-dimethyl-8,14-cholestadien-3beta-ol (MNXM731211) + 2 H2O (WATER)
Mass and charge balanced.
Compounds:
- CO2 (MNXM13; chebi:16526), CO2, charge 0, SMILES O=C=O
- 24,25-dihydrolanosterol (MNXM4307; chebi:28113), C30H52O, charge 0, SMILES CC(C)CCC[C@@H](C)[C@H]1CC[C@@]2(C)C3=C(CC[C@]12C)[C@@]1(C)CC[C@H](O)C(C)(C)[C@@H]1CC3
- one carbon unit (MNXM1563628; vmhM:CE5049), CH2*2, charge 0, SMILES [*]C[*]
- 4,4-dimethyl-8,14-cholestadien-3beta-ol (MNXM731211; chebi:78904), C29H48O, charge 0, SMILES CC(C)CCC[C@@H](C)[C@H]1CC=C2C3=C(CC[C@@]21C)[C@@]1(C)CC[C@H](O)C(C)(C)[C@@H]1CC3
- H2O (WATER; mnx:WATER), H2O, charge 0, SMILES [H]O[H]

The same reaction in each source database:
- VMH RE3180C: Carbon dioxide + 3 24,25-Dihydrolanosterol => 2 Water + 3 4,4-dimethylcholesta-8(9),14-dien-3beta-ol + 4 one carbon unit
